Zeaxanthin diglucoside biosynthesis in Pantoea ananas (Erwinia uredovora)

Class: Carotenoid biosynthesis

Member: Zeaxanthin glucosyltransferase, gene crtX, UniProt P21686, EC 2.4.1.276
  all-trans-zeaxanthin + 2 UDP-alpha-D-glucose = zeaxanthin bis(beta-D-glucoside) + 2 UDP + 2 H(+) [RHEA:31543]
  Function: Catalyzes the glycosylation reaction which converts zeaxanthin to zeaxanthin bis(beta-D-glucoside). The reaction proceeds in two steps with the monoglucoside as an intermediate.
